MNXR163111: Trypanothione synthetase

Reaction: Reduced trypanothione + ADP + phosphate = glutathionylspermidine + ATP + glutathione
Not balanced or not checked.
Compounds:
- Reduced trypanothione (MNXM1094324; biggM:trprd)
- ADP (MNXM40333; chebi:456216), C10H12N5O10P2, charge -3, SMILES NC1=NC=NC2=C1N=CN2[C@@H]1O[C@H](COP(=O)([O-])OP(=O)([O-])[O-])[C@@H](O)[C@H]1O
- phosphate (MNXM9; chebi:43474), HO4P, charge -2, SMILES [H]OP(=O)([O-])[O-]
- glutathionylspermidine (MNXM1371114; chebi:57835), C17H36N6O5S, charge 2, SMILES [NH3+]CCCC[NH2+]CCCNC(=O)CNC(=O)[C@H](CS)NC(=O)CC[C@H]([NH3+])C(=O)[O-]
- ATP (MNXM3; chebi:30616), C10H12N5O13P3, charge -4, SMILES NC1=NC=NC2=C1N=CN2[C@@H]1O[C@H](COP(=O)([O-])OP(=O)([O-])OP(=O)([O-])[O-])[C@@H](O)[C@H]1O
- glutathione (MNXM490899; chebi:57925), C10H16N3O6S, charge -1, SMILES [NH3+][C@@H](CCC(=O)N[C@@H](CS)C(=O)NCC(=O)[O-])C(=O)[O-]

The same reaction in each source database:
- BiGG TRYS (Trypanothione synthetase): ADP C10H12N5O10P2 + Phosphate + Reduced trypanothione C27H47N9O10S2 = ATP C10H12N5O13P3 + Reduced glutathione + Glutathionylspermidine
